Organism: Methanomicrobiales
Source: RegPrecise 3
Regulator type: Transcription factor
Genomes: Methanospirillum hungatei JF-1 (2 genes); Methanoculleus marisnigri JR1 (2 genes); Methanocorpusculum labreanum Z (3 genes); Candidatus Methanoregula boonei 6A8 (2 genes); Candidatus Methanosphaerula palustris E1-9c (3 genes)
Most common sites: CATATCACTTATGATATC, CATCTCACATATGATATC, CATCTCAATTATGGTATA, TAACTCATTTTTGATTGG, CATCTCAATTTTGATAAG, CATCTCAATTTTGATATA

Regulated gene orthologs, most conserved first:
- ribB (3,4-dihydroxy-2-butanone 4-phosphate synthase): 5 of 5 genomes (Mhun_1258, Memar_2358, Mlab_0396, Mboo_0160, Mpal_2513)
- rbkR (DNA-binding HTH domain in riboflavin kinase / CTP-dependent archaeal riboflavin kinase): 4 of 5 genomes (Mhun_1259, Memar_2359, Mboo_0159, Mpal_2512)
- ribE (Riboflavin synthase alpha chain (EC 2.5.1.9)): 1 of 5 genomes (Mlab_0397)
- ribH (6,7-dimethyl-8-ribityllumazine synthase (EC 2.5.1.9)): 1 of 5 genomes (Mlab_0395)

Regulog: RbkR - Methanomicrobiales
Biological process: Riboflavin biosynthesis
Effector: Flavin mononucleotide
Regulator family: [Other]
